Automatic matches of the figure's words to Homo sapiens gene names (unchecked): SHH, DHH, IHH

Caption: Hh in the ischemic skeletal muscle. The upregulation of the Hedgehog (Hh) pathway observed in the ischemic skeletal muscle occurs through unknown mechanisms, perhaps mediated by the Hypoxia Inducible Factor-1α (HIF-1α). Sonic hedgehog (Shh) protein acts on fibroblasts, which respond by producing angiogenic growth factors (including VEGF, HGF, PDGF-BB, IGF), which stimulate proliferation, migration, and survival of endothelial cells (ECs). Shh-responding fibroblasts also produce stromal cell-derived factor 1α (SDF1α), which is responsible for the recruitment of bone marrow-derived endothelial progenitor cells (BM-EPCs) into the ischemic site. Angiogenic growth factors are also produced by peripheral nerves in the ischemic muscle, upon Dhh modulation. There is also evidence that Shh limits the inflammatory response to ischemia in the skeletal muscle. Finally, there is in vitro evidence that ECs may respond to Hh proteins in a direct manner. Such direct stimulation induces EC morphological changes and supports EC tubulogenesis. Dashed lines and italic text represent in vitro data.
Paper: The Hedgehog Signaling Pathway in Ischemic Tissues. Igor Giarretta, et al. Int J Mol Sci. 2019 Nov;20(21):5270. PMC6862352, F1
Pathway figure: Hh in the ischemic skeletal muscle
